MNXR156410: Exchange reaction for 6-beta-hydroxy simvastatin acid in bile

Reaction: 6'-beta-hydroxy simvastatin acid [side 1] = 6'-beta-hydroxy simvastatin acid [side 2]
Mass and charge balanced. Transport between compartments.
Compounds:
- 6'-beta-hydroxy simvastatin acid (MNXM744468; biggM:6hsmvacid), C25H40O7, charge 0, SMILES CCC(C)(C)C(=O)OC1CC(C)(O)C=C2C=CC(C)C(CCC(O)CC(O)CC(=O)O)C21

The same reaction in each source database:
- BiGG EX_6hsmvacid_e (Exchange reaction for 6-beta-hydroxy simvastatin acid in bile): 6'-beta-hydroxy simvastatin acid [model boundary] = 6'-beta-hydroxy simvastatin acid [extracellular]
